Curated lipid reactions of one Homo sapiens enzyme (SwissLipids):

- H2O + 1D-myo-inositol 1,3,4,5-tetrakisphosphate => 1D-myo-inositol 1,3,4-trisphosphate + phosphate [RHEA:11393]
- 1,2-diacyl-sn-glycero-3-phospho-1D-myo-inositol-3,4,5-trisphosphate + H2O => phosphate + 1,2-diacyl-sn-glycero-3-phospho-1D-myo-inositol-3,4-bisphosphate [RHEA:25529]
- H2O + 1,2-diacyl-sn-glycero-3-phospho-1D-myo-inositol-4,5-bisphosphate => phosphate + 1,2-diacyl-sn-glycero-3-phospho-1D-myo-inositol-4-phosphate [RHEA:22765]

Together, these records describe INPP5D (Phosphatidylinositol 3,4,5-trisphosphate 5-phosphatase 1, Q92835), Homo sapiens.